JAK/STAT in Interstitial Lung Diseases; Molecular and Cellular Mechanisms
Role of JAK/STAT in Interstitial Lung Diseases; Molecular and Cellular Mechanisms. Paula Montero, et al. Int J Mol Sci. 2021 Jun;22(12):6211. PMC8226626, F2

Cellular processes implicated in the pathogenesis of ILDs, and their relationship with JAK/STAT signaling pathway. Abbreviations: Alveolar type II cell (ATII), alveolar type I cell (ATI), epithelial to mesenchymal transition (EMT), fibroblast to mesenchymal transition (FMT), extracellular matrix (ECM). The image was created with BioRender.

Automatic matches of the figure's words to Homo sapiens gene names (unchecked): IL6, JAK2, STAT3, TGFB1, ITK, SLC22A3
